Reaction: 4-hydroxybenzoate (MNXM164) + CoA (MNXM727276) = 4-hydroxybenoyl-CoA (MNXM739933) + H2O (WATER)
Not balanced or not checked.
Compounds:
- 4-hydroxybenzoate (MNXM164; chebi:17879), C7H5O3, charge -1, SMILES O=C([O-])C1=CC=C(O)C=C1
- CoA (MNXM727276; chebi:57287), C21H32N7O16P3S, charge -4, SMILES CC(C)(COP(=O)([O-])OP(=O)([O-])OC[C@H]1O[C@@H](N2C=NC3=C2N=CN=C3N)[C@H](O)[C@@H]1OP(=O)([O-])[O-])[C@@H](O)C(=O)NCCC(=O)NCCS
- 4-hydroxybenoyl-CoA (MNXM739933; seedM:cpd16876)
- H2O (WATER; mnx:WATER), H2O, charge 0, SMILES [H]O[H]

The same reaction in each source database:
- ModelSEED: H2O + 4-hydroxybenoyl-CoA = CoA + H+ + 4-Hydroxybenzoate

Names: 4-hydroxybenzoate formation; 4HBZFm

Source identifiers: ModelSEED rxn13208
MetaNetX MNXR152692
